Canonical Wnt signaling pathway
Wnt/β-Catenin Signaling Pathway in Pediatric Tumors: Implications for Diagnosis and Treatment. Sahar Choudhary, et al. Children (Basel). 2024 Jun;11(6). PMC11201634, F1

Canonical Wnt signaling pathway. (a) Inactive Wnt signaling pathway (OFF): When there are no Wnt ligands bound to the frizzled protein (FZD), the multiprotein destruction complex (adenomatous polyposis coli (APC), the glycogen synthase kinase 3β (GSK3β), axin, and the casein kinase 1α (CK1α)) that reside in the cytoplasm bind to and phosphorylate β-catenin, which leads to proteasomal degradation. This prevents the translocation of β-catenin in nucleus, where T-cell factor/lymphoid enhancer factor (TCF/LEF) alone halts the transcription of target genes. (b) Active Wnt Signaling pathway (ON): When there are Wnt ligands bound to the frizzled protein and LRP5/6 co-receptors, the destruction complex is inhibited and that allows for the accumulation and stabilization of β-catenin in the cytoplasm and subsequent translocation into the nucleus. The β-catenin-TCF/LEF complex drives the expression of target genes

Candidate Homo sapiens genes, from OCR of the figure and alias matching: LRP5, LRP6, APC, CTNNB1
